Richards2016 - Genome-scale metabolic reconstruction of Methanococcus maripaludis (iMR539) (BioModels BIOMD0000001099): Menaquinone and Phylloquinone Biosynthesis
Organism: Methanococcus maripaludis
7 reactions.

1. O-succinylbenzoate-CoA synthase (rxn02832[c0]), EC 4.2.1.-, 4.2.1.113
   H2O + Succinylbenzoate ⇌ SHCHC  (cytosol)

2. O-Succinylbenzoate:CoA ligase (AMP-forming) (rxn02831[c0]), EC 6.2.1.26
   H+ + CoA + ATP + Succinylbenzoate ⇌ PPi + AMP + Succinylbenzoyl-CoA  (cytosol)

3. rxn05024 (rxn05024[c0]), EC 4.1.3.36
   H+ + Succinylbenzoyl-CoA → H2O + 1,4-Dihydroxy-2-naphthoyl-CoA  (cytosol)

4. Chorismate hydroxymutase (rxn01258[c0]), EC 5.4.4.2, 5.4.99.6
   Chorismate ⇌ Isochorismate  (cytosol)

5. 2-succinyl-5-enolpyruvyl-6-hydroxy-3-cyclohexene-1-carboxylate (rxn11702[c0]), EC 2.2.1.9
   H+ + 2-Oxoglutarate + Isochorismate → CO2 + 2-Succinyl-5-enolpyruvyl-6-hydroxy-3-cyclohexene-1-carboxylate  (cytosol)

6. 2-succinyl-6-hydroxy-2,4-cyclohexadiene-1-carboxylate synthase (rxn11703[c0]), EC 4.2.99.20
   2-Succinyl-5-enolpyruvyl-6-hydroxy-3-cyclohexene-1-carboxylate → Pyruvate + SHCHC  (cytosol)

7. O-Succinylbenzoyl-CoA 1,4-dihydroxy-2-naphthoate-lyase (rxn02898[c0]), EC 4.1.3.36
   CoA + 1-4-Dihydroxy-2-naphthoate → Succinylbenzoyl-CoA  (cytosol)